Organism: Brucella suis (strain ATCC 23445 / NCTC 10510)

Sub-pathway: dUMP from dCTP (dUTP route)
Step 2 of 2: Deoxyuridine 5'-triphosphate nucleotidohydrolase, gene dut (BSUIS_B1150), UniProt A9WWF2, EC 3.6.1.23
  dUTP + H2O = dUMP + diphosphate + H(+) [RHEA:10248]
  Cofactors: Mg(2+)
  Function: This enzyme is involved in nucleotide metabolism: it produces dUMP, the immediate precursor of thymidine nucleotides and it decreases the intracellular concentration of dUTP so that uracil cannot be incorporated into DNA.
  Evidence for the pathway: by sequence model

Pathway: dUMP biosynthesis (pyrimidine metabolism) in Brucella suis (strain ATCC 23445 / NCTC 10510).
